Organism: Verminephrobacter eiseniae (strain EF01-2)

Sub-pathway: succinate from succinyl-CoA (ligase route)
Step 1 of 1: Succinate--CoA ligase [ADP-forming] subunit beta, gene sucC (Veis_2730), UniProt A1WLG5, EC 6.2.1.5
  succinyl-CoA + ADP + phosphate => succinate + ATP + CoA [RHEA:17661]
  succinyl-CoA + GDP + phosphate => GTP + succinate + CoA [RHEA:22120]
  Cofactors: Mg(2+)
  Function: Succinyl-CoA synthetase functions in the citric acid cycle (TCA), coupling the hydrolysis of succinyl-CoA to the synthesis of either ATP or GTP and thus represents the only step of substrate-level phosphorylation in the TCA. The beta subunit provides nucleotide specificity of the enzyme and binds the substrate succinate, while the binding sites for coenzyme A and phosphate are found in the alpha subunit.
  Evidence for the pathway: by sequence model

Pathway: tricarboxylic acid cycle (carbohydrate metabolism) in Verminephrobacter eiseniae (strain EF01-2).
